Gonadotropin Inhibitory Hormone and Its Receptor: Potential Key to the Integration and Coordination of Metabolic Status and Reproduction
Gonadotropin Inhibitory Hormone and Its Receptor: Potential Key to the Integration and Coordination of Metabolic Status and Reproduction. Grégoy Y. Bédécarrats, et al. Front Endocrinol (Lausanne). 2021;12:781543. PMC8792613, F1

The hypothalamo-pituitary-gonadal (HPG; yellow), thyroid/metabolic (HPT; green), and adrenal (HPA; purple) axes are highly integrated via the activity of gonadotropin-inhibitory hormone (GnIH) and its receptor (GnIH-R). As part of the HPG axis, GnIH neurons elicit an inhibitory effect on gonadotropin-releasing hormone I (GnRH-I) neurons (hypothalamus) and gonadotroph cells (pituitary gland) in all species, in addition to suppressing the activity of kisspeptin (Kiss-1) neurons in mammalian species (hypothalamus). Additional GnIH-Rs on GnRH-II neurons in the midbrain contribute to the inhibition of sexual behaviors. In seasonal breeders, photoperiod influences the expression of GnIH, with short day (SD) lengths elevating GnIH and inhibiting reproduction, while long day (LD) lengths diminish GnIH expression and permits the progression of sexual maturation, via gonadotropin production. Acting at the level of the gonads (ovary and testis), the production of sex steroids further downregulates GnIH-R expressed in the pituitary gland. Simultaneously, GnIH neurons stimulate the orexigenic peptides, neuropeptide Y (NPY) and agouti-related peptide (AgRP), and downregulate the anorexigenic peptide pro-opiomelanocortin (POMC). Overall, this results in an increase in feed intake, promoting an upregulation of the HPT axis. Ghrelin from the gastrointestinal tract (GIT) also contributes to this elevation in feed intake and knockout (KO) of the GnIH-R can downregulate this pathway. Active conversion of thyroid hormones (T4 → T3) stimulates the release of GnRH from the hypothalamus, thus activating the HPG axis. Finally, the HPA (stress) axis also provides input to GnIH neurons. While GnIH can bind to pituitary corticotropes and the adrenal cortex to promote an elevation in adrenocorticotropic hormone (ACTH) and glucocorticoids, respectively, elevations in glucocorticoids positively feedback on GnIH neurons. This results in an inhibitory effect on reproductive activity, hypothesized to shift resources away from this energetically expensive process and towards managing the stressor.
